Biosynthetic pathway of HA in L
Hyaluronan production and molecular weight is enhanced in pathway-engineered strains of lactate dehydrogenase-deficient Lactococcus lactis. Mandeep Kaur, et al. Metab Eng Commun. 2016 Dec;3:15-23. PMC5779726, F1

Biosynthetic pathway of HA in L. lactis. The has genes shown in oval are the heterologous genes from S. zooepidemicus, which can be potentially expressed in L. lactis. The genes in hexagon are the homologous genes in L. lactis (adapted from ).

Text mining of the figure suggests these Homo sapiens genes: WDTC1, UXS1
